A compound

Properties
- Formula: C15H26O
- Exact mass: 222.1984
- Mol weight: 222.37

Reactions
- trans,trans-Farnesyl diphosphate + H2O <=> this compound + Diphosphate (R09789, EC 4.2.3.84)

Classification
- Lipids > PR  Prenol lipids > PR01 Isoprenoids > PR0103 C15 isoprenoids (sesquiterpenes) > PR010319 Eudesmane sesquiterpenoids
- Phytochemical compounds > Terpenoids > Sesquiterpenoids (C15) > Eudesmanes

Name of this compound: 10-epi-gamma-Eudesmol
KEGG compound C19893
Also called: 10alpha-Eudesm-4-en-11-ol

Cross-references
- CAS: 15051-81-7
- PubChem: 135626359
- KNApSAcK: C00029369
